L-citrulline degradation

Organism: Arabidopsis thaliana
Source: AraCyc PMN 17

Steps:
1. H+ + L-citrulline + phosphate <=> L-ornithine + carbamoyl phosphate (EC 2.1.3.3; ORNCARBAMTRANSFER-RXN)
   enzyme: ornithine carbamoyltransferase, gene not recorded; located in mitochondrion
   enzyme: ornithine carbamoyltransferase, encoded by OTC (AT1G75330); evidence: PMID 10561504. Note: The cDNA encoding for ornithine carbamoyltransferase (OTC) has been identified from a T-DNA-tagged mutant. This mutant is sensitive to ornithine which accumulates due to a partial loss of function of the mutant allele of the OTC gene. The OTC gene overlaps with another, unrelated gene (AUL1), one of the rare cases of gene convergence observed in Arabidopsis thaliana [PMID 10561504].
2. carbamoyl phosphate + ADP <=> carbamate + ATP (EC 2.7.2; RXN-14196)
   no enzyme is linked to this step in the database
3. carbamate + H2O + H+ <=> ammonium + hydrogen carbonate (RXN-19659; spontaneous)

Genes (1): OTC

Identifier: CITRULLINE-DEG-PWY
Pathway class: Other Amino Acid Degradation
References: PMID 8278506, 10561504, 8914525, 10987149, 11575720, 6303241, 2843090, 977548, 5903088, 100070, 6312311, 7866382, 12706792, 2228433, 15939575

Summary:
Supporting evidence for this pathway in Arabidopsis thaliana col: This pathway is on the list of Accept-If-Predicted Pathways (AIPP) generated for the COMET project, which includes pathways that are present widely throughout the plant kingdom. The AIPP list contains pathways that are automatically accepted if they are predicted for any plant species database. However, AIPP pathways are not automatically imported into databases if they are not predicted by the Pathologic program. Summary from MetaCyc: The citrulline degradation pathway is widely distributed among prokaryotic organisms, often associated with the degradation of arginine into citrulline (see L-arginine degradation V (arginine deiminase pathway)), it has been detected in lactic bacteria [PMID 10359490, 10733246, 15939575], bacilli [PMID 4436643, 690081], Pseudomonas spp. [PMID 6438064, 3129535], Aeromonas spp. [PMID 6303241], clostridia [PMID 12999794, 5335895], Mycoplasma spp. [PMID 5911610, 126306, 6438064, 3806049], streptococci [PMID 2843090], Spiroplasma spp., Spirochaeta spp. [PMID 977548], halobacteria [PMID 5903088], and cyanobacteria [PMID 100070]. In addition, the pathway is also present in some primitive eukaryotic protozoans, including Trichomonas vaginalis [PMID 6312311], Tritrichomonas suis [PMID 7866382], Hexamita inflata [PMID 12706792], and Giardia intestinalis, in which it plays a significant role in energy metabolism, providing a route for anaerobic substrate level phosphorylation [PMID 2228433]. The enzymes of this pathway, as well as arginine deiminase, have also been found in Arabidopsis thaliana, and it was shown that Arabidopsis chloroplasts can metabolize arginine and citrulline all the way to CO2. However, since Arabidopsis rarely encounters exogenous citrulline, it is thought that in this organism the pathway may serve as a means for extracting nitrogen from endogenous sources [PMID 8278506]. The ornithine carbamoyltransferase (OTC) has been identified from a T-DNA-tagged mutant of Arabidopsis and has been shown to be encoded by a gene that overlaps with another, unrelated gene (AUL1), one of the rare cases of gene convergence observed in Arabidopsis thaliana [PMID 10561504]. Ornithine carbamoyltransferase has also been cloned from other plant sources such as Pisum sativum [PMID 8914525] and Canavalia lineata [PMID 10987149] [PMID 11575720]. Bacteria that employ this pathway use the enzyme ornithine carbamoyltransferase to convert L-citrulline to L-ornithine and carbamoyl phosphate. The later is then broken into ammonia and CO2 in an ATP-forming reaction, catalyzed by the enzyme carbamate kinase, providing the bacteria with energy, carbon and nitrogen. While this pathway is a subset of the arginine deiminase pathway, some of the organisms that employ it lack the enzyme arginine deiminase (for example, Oenococcus oeni [PMID 15939575]), and thus are not able to utilize arginine, making this a distinct pathway.
